Type: complex
Organism: Homo sapiens

Curated causal relations that act on it:
1. SUGT1 (Protein SGT1 homolog) up-regulates the activity of [this complex] by binding.
  Evidence (PMID 22869522; Homo sapiens, HeLa cell): Here we identify Sgt1, a cochaperone for Hsp90, as a novel Plk1 substrate during mitosis This phosphorylation event enhances the association of the Hsp90-Sgt1 chaperone with the [this complex] to stabilize this complex at the kinetochores and thus coordinates the recruitment of the NDC80 complex to form efficient microtubule-binding sites.
2. DSN1 (Kinetochore-associated protein DSN1 homolog) is a component of [this complex].
  Evidence (PMID 27881301; in vitro): Human MIS12C (also known as MIND complex or Mtw1 complex in Saccharomyces cerevisiae) contains the MIS12, PMF1, NSL1, and DSN1 subunits
3. MIS12 (Protein MIS12 homolog) is a component of [this complex].
  Evidence (PMID 27881301; in vitro): Human MIS12C (also known as MIND complex or Mtw1 complex in Saccharomyces cerevisiae) contains the MIS12, PMF1, NSL1, and DSN1 subunits
4. NSL1 (Kinetochore-associated protein NSL1 homolog) is a component of [this complex].
  Evidence (PMID 27881301; in vitro): Human MIS12C (also known as MIND complex or Mtw1 complex in Saccharomyces cerevisiae) contains the MIS12, PMF1, NSL1, and DSN1 subunits
5. PMF1 (Polyamine-modulated factor 1) is a component of [this complex].
  Evidence (PMID 27881301; in vitro): Human MIS12C (also known as MIND complex or Mtw1 complex in Saccharomyces cerevisiae) contains the MIS12, PMF1, NSL1, and DSN1 subunits

Regulated entity: MIS12 complex
Identifier: SIGNOR-C362
Members: PMF1, NSL1, MIS12, DSN1